Regulon: NrdR regulon
Species: Ralstonia metallidurans CH34
Database: RegPrecise 3
Biological process: Deoxyribonucleotide biosynthesis
Effector: Deoxyribonucleotides
Regulator family: NrdR
Regulator locus tag: Rmet_2681
Regulog: NrdR - Ralstonia
Regulator type: Transcription factor
Regulation mode: repressor
Size: 5 genes in 2 operons
Method: comparative genomics reconstruction; positions are relative to the first gene's start codon

Regulated operons:
- nrdA-nrdB. Site: CCACTACATCTAGTGG at -251 (score 5). Genes: nrdA (Rmet_3088): Ribonucleotide reductase of class Ia (aerobic), alpha subunit (EC 1.17.4.1); nrdB (Rmet_3087): Ribonucleotide reductase of class Ia (aerobic), beta subunit (EC 1.17.4.1).
- nrdD-Rmet_5138-nrdG. Sites: ACACCACCTATGGTAT at -67 (score 3.8); ACCCCATATTTTGTGC at -36 (score 3.9). Genes: nrdD (Rmet_5139): Ribonucleotide reductase of class III (anaerobic), large subunit (EC 1.17.4.2); Rmet_5138: hypothetical protein; nrdG (Rmet_5137): Ribonucleotide reductase of class III (anaerobic), activating protein (EC 1.97.1.4).
